Sell
Organism: Mus musculus
Protein name: L-selectin

Receptors in cell-cell communication lists:
Cd34 (Hematopoietic progenitor cell antigen CD34): listed by Baccin 2020, CellChatDB v2, NicheNet v1, OmniPath ligrecextra; most lists have ligand and receptor the other way round; SELL signalling; cell-cell contact; predicted; membrane ligand; curators' verdict: correct; PMID 7692600, 8977216, 12889478
Madcam1 (Mucosal addressin cell adhesion molecule 1): listed by CellChatDB v2, NicheNet v1; SELL signalling; cell-cell contact; KEGG: mmu04514
Podxl (Podocalyxin): listed by Baccin 2020, CellChatDB v2; most lists have ligand and receptor the other way round; SELL signalling; cell-cell contact; membrane ligand; curators' verdict: correct; PMID 22814396, 26329844
Selplg (P-selectin glycoprotein ligand 1): listed by Baccin 2020, NicheNet v1; most lists have ligand and receptor the other way round; predicted; membrane ligand; curators' verdict: irrelevant
A0A0G2JF74: listed by OmniPath ligrecextra; PMID 10725346
Cd4 (T-cell surface glycoprotein CD4): listed by NicheNet v1; predicted
Glycam1 (Glycosylation-dependent cell adhesion molecule 1): listed by CellChatDB v2; SELL signalling; cell-cell contact; KEGG: mmu04514
Podxl2 (Podocalyxin-like protein 2): listed by Baccin 2020; most lists have ligand and receptor the other way round; membrane ligand; curators' verdict: correct; PMID 19118161
Sele (E-selectin): listed by NicheNet v1; predicted